Plasmacytoid pre-dendritic cells
Organism: Homo sapiens
Source: UniProt tissue, tissue

Members (3):
- TLR6, TLR7, TLR9